Pathway figure: Genomic Hippo Pathway Alterations and Persistent YAP/TAZ Activation: New Hallmarks in Head and Neck Cancer
Paper: Genomic Hippo Pathway Alterations and Persistent YAP/TAZ Activation: New Hallmarks in Head and Neck Cancer. Farhoud Faraji, et al. Cells. 2022 Apr;11(8):1370. PMC9028246, F1
Candidate Homo sapiens genes, from OCR of the figure and alias matching: MST1, SAV1, LATS1, MOB1A
Candidate Mus musculus genes, from OCR of the figure and alias matching: Mst1, Sav1, Lats1, Mob1a

Caption: The Core Hippo Pathway. In the absence of Hippo-stimulating signals (left), the core Hippo kinase cascade is inactive and YAP/TAZ translocate into the nucleus to associate with TEAD family DNA binding proteins and co-activate transcriptional programs. In the presence of Hippo-stimulating signals (right), MST1/2 is phosphorylated and subsequently phosphorylates SAV1, LATS1/2, and MOB1A/B. In turn, LATS1/2 phosphorylates YAP/TAZ, resulting in YAP/TAZ cytoplasmic retention or proteolytic decay. Of note, Hippo-stimulating signals may bypass MST1/2 and directly activate LATS1/2.
